SCART1 (Homo sapiens): relations recorded in Comparative Toxicogenomics Database

SCART1 is affected by 4,4'-sulfonyldiphenol [PMID 31601247]; N,N-diethyl-m-toluamide [PMID 28991164]; N-Nitrosopyrrolidine [PMID 32234424]; O-methyleugenol [PMID 32234424]; aflatoxin B1 [PMID 32234424]; benzo[a]pyrene [PMID 27901495, 32234424]; bisphenol A [PMID 31601247]; fipronil [PMID 28991164]; fulvestrant [PMID 31601247]; permethrin [PMID 37047231]; valproic acid [PMID 29154799].